Organism: Homo sapiens

Receptors in cell-cell communication lists:
GPC5 (Glypican-5): listed by Cellinker (via LIANA)

Ligand: PTCH1
Protein name: Protein patched homolog 1